MIR22 (microRNA 22)
Signalling relations curated in SPIKE. Organism: Homo sapiens.

Downstream: MIR22 inhibits (-) MAX. Luciferase activity assay [Ting 2010, PMID 20214878]
Downstream: MIR22 inhibits (-) BMP7. Luciferase activity assay [Iliopoulos 2008, PMID 19011694]
Downstream: MIR22 inhibits (-) PPARA. Luciferase activity assay [Iliopoulos 2008, PMID 19011694]
Downstream: MIR22 inhibits (-) MYCBP by mrna stability [Xiong 2010, PMID 20562918]
Downstream: MIR22 inhibits (-) ESR1. Luciferase activity assay [Xiong 2010, PMID 20180843] [McManus 2008, PMID 18347104]